Relations of Homo sapiens RPS27P21 in Comparative Toxicogenomics Database, through Pathway Commons

RPS27P21 is affected by chloropicrin [PMID 26352163].